Ortholog: interferon, gamma-inducible protein 30
KEGG ortholog K08059
Symbol: IFI30, GILT

## Pathways
Antigen processing and presentation (map04612)

## Genes in model organisms
Homo sapiens (human): IFI30
Mus musculus (house mouse): Ifi30
Drosophila melanogaster (fruit fly): GILT2, CG41378, CG9427
Caenorhabditis elegans (nematode): C02D5.2, F37H8.5, pqn-48, ZK669.2, ZK669.3
Arabidopsis thaliana (thale cress): AT1G07080, AT4G12870, AT4G12890, AT4G12900, GILT, OSH1
Rattus norvegicus (rat): Ifi30
Danio rerio (zebrafish): ifi30a, ifi30b
Oryza sativa japonica (Japanese rice): 4332535

## References
Cui XW et al. Molecular and biological characterization of interferon-gamma-inducible-lysosomal thiol reductase gene in zebrafish (Danio rerio). Fish Shellfish Immunol 33:1133-8 (2012) doi:10.1016/j.fsi.2012.08.021
